Phyhip, phytanoyl-CoA hydroxylase interacting protein (Mus musculus)

Lipid-related gene in the LIPID MAPS Proteome Database (LMP006200). Gene ID 105653. UniProt Q8K0S0.

Synonyms: AW049870; C630010D02Rik; Lnap1ip; PAHX-AP#1; PAHX-AP1
Map Location: 14 D2 14
Function: Its interaction with PHYH suggests a role in the development of the central system.
Similarity: Belongs to the PHYHIP family. {ECO:0000305}.
Similarity: Contains 1 fibronectin type-III domain. {ECO:0000255 PROSITE-ProRule:PRU00316}.
Subunit: Interacts with PHYH and BAI1. {ECO:0000269 PubMed:10686344, ECO:0000269 PubMed:11245925}.
Tissue Specificity: Highly expressed in the brain. {ECO:0000269 PubMed:10686344}.
Domains: Fibronectin type III; Immunoglobulin-like fold